MNXR102884: PLA2 2 18 0 18 0

Reaction: Lysophosphatidylcholine (homo sapiens, C18:0) cytosol + octadecanoate = Pchol hs 18 0 18 0 + H2O
Not balanced or not checked.
Compounds:
- Lysophosphatidylcholine (homo sapiens, C18:0) cytosol (MNXM146585; biggM:lpchol_hs_18_0)
- octadecanoate (MNXM236; chebi:25629), C18H35O2, charge -1, SMILES CCCCCCCCCCCCCCCCCC(=O)[O-]
- Pchol hs 18 0 18 0 (MNXM147581; biggM:pchol_hs_18_0_18_0)
- H2O (WATER; mnx:WATER), H2O, charge 0, SMILES [H]O[H]

The same reaction in each source database:
- BiGG PLA2_2_18_0_18_0 (PLA2 2 18 0 18 0): H+ + Octadecanoate (n-C18:0) + Lysophosphatidylcholine (homo sapiens, C18:0) cytosol = H2O H2O + Pchol hs 18 0 18 0[c]
